# Sulbactam sodium (JP19/USP)
KEGG drug D02223
Also called: SBT

[Properties]
- Formula: C8H10NO5S. Na
- Exact mass: 255.0177
- Mol weight: 255.23

[Efficacy]
- Antibacterial, Cell wall biosynthesis inhibitor, beta-Lactamase inhibitor, Synergist (penicilline/cephalosporin)

[Targets]
- beta-lactamases

[Class]
- Antibacterial
- DG01710  beta-Lactam antibiotic
- DG01713  Penicillin skeleton group
- DG01480  Penicillin
- DG01479  beta-Lactamase inhibitor

[Classification]
- Anatomical Therapeutic Chemical (ATC) classification > J ANTIINFECTIVES FOR SYSTEMIC USE > J01 ANTIBACTERIALS FOR SYSTEMIC USE > J01C BETA-LACTAM ANTIBACTERIALS, PENICILLINS > J01CG Beta-lactamase inhibitors > J01CG01 Sulbactam
- Drug groups > Antibacterial > DG01710  beta-Lactam antibiotic > DG01713  Penicillin skeleton group > DG01480  Penicillin > DG00545  Sulbactam
- Drug groups > Antibacterial > DG01479  beta-Lactamase inhibitor > DG00545  Sulbactam
- Antimicrobials > Antibacterials > Cell wall biosynthesis inhibitor, beta-lactam > beta-Lactamase inhibitor
- Drugs listed in the Japanese Pharmacopoeia > Chemicals

[Comment]
- Same as: C14001
- ATC code: J01CG01
- Chemical structure group: DG00545
- Product (mixture): D02065<JP/US> D08772<JP> D12605<US>

[Cross-references]
- CAS: 69388-84-7
- PubChem: 7849282
- ChEBI: 157785
- LigandBox: D02223
- NIKKAJI: J19.105A
